Protoporphyrin-IX biosynthesis in Maricaulis maris (strain MCS10) (Caulobacter maris)

Class: Porphyrin-containing compound metabolism

Sub-pathway: coproporphyrinogen-III from 5-aminolevulinate
Step 4 of 4: Uroporphyrinogen decarboxylase, gene hemE (Mmar10_2973), UniProt Q0AKD9, EC 4.1.1.37
  uroporphyrinogen III + 4 H(+) = coproporphyrinogen III + 4 CO2 [RHEA:19865]
  Location: Cytoplasm
  Evidence for the pathway: by sequence model
